Glycerolipid metabolism in Mus musculus (Mouse)

Class: Lipid metabolism

Member: Acylglycerol kinase, mitochondrial, gene Agk, UniProt Q9ESW4, EC 2.7.1.107, 2.7.1.138, 2.7.1.94
  a monoacylglycerol + ATP => a monoacyl-sn-glycero-3-phosphate + ADP + H(+) [RHEA:19293] PMID:15252046
  a 1,2-diacyl-sn-glycerol + ATP => a 1,2-diacyl-sn-glycero-3-phosphate + ADP + H(+) [RHEA:10272] PMID:15252046, PMID:18004883
  an N-acylsphing-4-enine + ATP => an N-acylsphing-4-enine 1-phosphate + ADP + H(+) [RHEA:17929] PMID:15252046
  1,2-di-(9Z-octadecenoyl)-sn-glycerol + ATP => 1,2-di-(9Z-octadecenoyl)-sn-glycero-3-phosphate + ADP + H(+) [RHEA:40327] PMID:15252046, PMID:18004883
  1-(9Z-octadecenoyl)-sn-glycerol + ATP => 1-(9Z-octadecenoyl)-sn-glycero-3-phosphate + ADP + H(+) [RHEA:41079] PMID:15252046
  1-(5Z,8Z,11Z,14Z-eicosatetraenoyl)-sn-glycerol + ATP => 1-(5Z,8Z,11Z,14Z-eicosatetraenoyl)-sn-glycero-3-phosphate + ADP + H(+) [RHEA:43328] PMID:15252046
  a 1-acyl-sn-glycerol + ATP => a 1-acyl-sn-glycero-3-phosphate + ADP + H(+) [RHEA:33747]
  1-hexadecanoyl-sn-glycerol + ATP => 1-hexadecanoyl-sn-glycero-3-phosphate + ADP + H(+) [RHEA:43308]
  a 2-acylglycerol + ATP => a 2-acyl-sn-glycerol 3-phosphate + ADP + H(+) [RHEA:39847]
  2-(5Z,8Z,11Z,14Z-eicosatetraenoyl)-glycerol + ATP => 2-(5Z,8Z,11Z,14Z-eicosatetraenoyl)-sn-glycero-3-phosphate + ADP + H(+) [RHEA:43316]
  N-(hexanoyl)sphing-4-enine + ATP => N-hexanoylsphing-4-enine 1-phosphate + ADP + H(+) [RHEA:43312]
  Cofactors: Mg(2+)
  Regulation: Both the ceramide and diacylglycerol kinase activities are inhibited by sphingosine and stimulated by cardiolipin (PubMed:15252046). Both activities are stimulated by calcium when magnesium concentrations are low but inhibited by calcium when magnesium concentrations are high (PubMed:15252046).
  Location: Mitochondrion inner membrane; Peripheral membrane protein. Mitochondrion intermembrane space
  Evidence for the pathway: experimental (PMID:15252046)
Member: Diacylglycerol O-acyltransferase 1, gene Dgat1, UniProt Q9Z2A7, EC 2.3.1.20, 2.3.1.76
  an acyl-CoA + a 1,2-diacyl-sn-glycerol => a triacyl-sn-glycerol + CoA [RHEA:10868] PMID:19028692, PMID:20876538
  all-trans-retinol + an acyl-CoA => an all-trans-retinyl ester + CoA [RHEA:11488] PMID:19028692, PMID:20876538
  1-octadecanoyl-2-(5Z,8Z,11Z,14Z-eicosatetraenoyl)-sn-glycerol + (9Z)-octadecenoyl-CoA => 1-octadecanoyl-2-(5Z,8Z,11Z,14Z)-eicosatetraenoyl-3-(9Z)-octadecenoyl-sn-glycerol + CoA [RHEA:38307] PMID:9789033
  hexadecane-1,2-diol + 2 hexadecanoyl-CoA => 1,2-O,O-dihexadecanoyl-1,2-hexadecanediol + 2 CoA [RHEA:38211] PMID:15834126, PMID:16106050
  hexadecane-1,2-diol + hexadecanoyl-CoA => 2-hydroxyhexadecyl hexadecanoate + CoA [RHEA:38171] PMID:16106050
  2-(9Z-octadecenoyl)-glycerol + hexadecanoyl-CoA => 1-hexadecanoyl-2-(9Z-octadecenoyl)-sn-glycerol + CoA [RHEA:38071] PMID:15834126, PMID:16106050
  1,2-di-(9Z-octadecenoyl)-sn-glycerol + hexadecanoyl-CoA => 1,2-di-(9Z)-octadecenoyl-3-hexadecanoyl-sn-glycerol + CoA [RHEA:38163] PMID:15834126, PMID:16106050
  hexadecan-1-ol + hexadecanoyl-CoA => hexadecyl hexadecanoate + CoA [RHEA:38167] PMID:15834126, PMID:16106050
  all-trans-retinol + hexadecanoyl-CoA => all-trans-retinyl hexadecanoate + CoA [RHEA:38175] PMID:15834126, PMID:16106050
  13-cis-retinol + hexadecanoyl-CoA => 13-cis-retinyl hexadecanoate + CoA [RHEA:55296] PMID:15834126
  1,2-di-(9Z-octadecenoyl)-sn-glycerol + (9Z)-octadecenoyl-CoA => 1,2,3-tri-(9Z-octadecenoyl)-glycerol + CoA [RHEA:38219] PMID:23066022
  1,3-di-(9Z-octadecenoyl)-glycerol + (9Z)-octadecenoyl-CoA => 1,2,3-tri-(9Z-octadecenoyl)-glycerol + CoA [RHEA:38435] PMID:23066022
  2,3-di-(9Z)-octadecenoyl-sn-glycerol + (9Z)-octadecenoyl-CoA => 1,2,3-tri-(9Z-octadecenoyl)-glycerol + CoA [RHEA:38439] PMID:23066022
  1-O-(9Z-octadecenyl)-glycerol + (9Z)-octadecenoyl-CoA => 1-O-(9Z-octadecyl)-3-(9Z-octadecenoyl)-glycerol + CoA [RHEA:55340] PMID:28420705
  1-(9Z-octadecenoyl)-glycerol + (9Z)-octadecenoyl-CoA => 1,2-di-(9Z-octadecenoyl)-glycerol + CoA [RHEA:37915] PMID:28420705
  2-(9Z-octadecenoyl)-glycerol + (9Z)-octadecenoyl-CoA => 1,2-di-(9Z-octadecenoyl)-sn-glycerol + CoA [RHEA:37911]
  1-O-(9Z-octadecyl)-3-(9Z-octadecenoyl)-glycerol + (9Z)-octadecenoyl-CoA => 1-O-(9Z-octadecenyl)-2,3-di-(9Z-octadecenoyl)glycerol + CoA [RHEA:55344]
  1,2-di-(9Z-octadecenoyl)-glycerol + (9Z)-octadecenoate + H(+) => 1,2,3-tri-(9Z-octadecenoyl)-glycerol + H2O [RHEA:38379]
  Location: Endoplasmic reticulum membrane; Multi-pass membrane protein
Member: Diacylglycerol kinase alpha, gene Dgka, UniProt O88673, EC 2.7.1.107, 2.7.1.93
  a 1,2-diacyl-sn-glycerol + ATP => a 1,2-diacyl-sn-glycero-3-phosphate + ADP + H(+) [RHEA:10272]
  a 1-O-alkyl-sn-glycerol + ATP => a 1-O-alkyl-sn-glycero-3-phosphate + ADP + H(+) [RHEA:16937]
  1-O-alkyl-2-acyl-sn-glycerol + ATP => 1-O-alkyl-2-acyl-sn-glycero-3-phosphate + ADP + H(+) [RHEA:44072]
  1,2-dihexadecanoyl-sn-glycerol + ATP => 1,2-dihexadecanoyl-sn-glycero-3-phosphate + ADP + H(+) [RHEA:63324]
  1-hexadecanoyl-2-(9Z-octadecenoyl)-sn-glycerol + ATP => 1-hexadecanoyl-2-(9Z-octadecenoyl)-sn-glycero-3-phosphate + ADP + H(+) [RHEA:43416]
  2-(9Z-octadecenoyl)-glycerol + ATP => 2-(9Z-octadecenoyl)-sn-glycero-3-phosphate + ADP + H(+) [RHEA:63328]
  1,2-di-(9Z-octadecenoyl)-sn-glycerol + ATP => 1,2-di-(9Z-octadecenoyl)-sn-glycero-3-phosphate + ADP + H(+) [RHEA:40327]
  1-octadecanoyl-2-(5Z,8Z,11Z,14Z-eicosatetraenoyl)-sn-glycerol + ATP => 1-octadecanoyl-2-(5Z,8Z,11Z,14Z-eicosatetraenoyl)-sn-glycero-3-phosphate + ADP + H(+) [RHEA:40323]
  1,2-didecanoyl-sn-glycerol + ATP => 1,2-didecanoyl-sn-glycero-3-phosphate + ADP + H(+) [RHEA:43428]
  1-O-hexadecyl-2-acetyl-sn-glycerol + ATP => 1-O-hexadecyl-2-acetyl-sn-glycero-3-phosphate + ADP + H(+) [RHEA:41676]
  1-O-hexadecyl-2-(5Z,8Z,11Z,14Z-eicosatetraenoyl)-sn-glycerol + ATP => 1-O-hexadecyl-2-(5Z,8Z,11Z,14Z-eicosatetraenoyl)-sn-glycero-3-phosphate + ADP + H(+) [RHEA:40403]
  1-O-hexadecyl-2-(9Z-octadecenoyl)-sn-glycerol + ATP => 1-O-hexadecyl-2-(9Z-octadecenoyl)-sn-glycero-3-phosphate + ADP + H(+) [RHEA:40407]
  1-O-hexadecyl-sn-glycerol + ATP => 1-O-hexadecyl-sn-glycero-3-phosphate + ADP + H(+) [RHEA:41672]
  Regulation: Stimulated by calcium and phosphatidylserine.
  Location: Cytoplasm, cytosol
  Evidence for the pathway: by similarity
Member: Diacylglycerol kinase beta, gene Dgkb, UniProt Q6NS52, EC 2.7.1.107
  a 1,2-diacyl-sn-glycerol + ATP => a 1,2-diacyl-sn-glycero-3-phosphate + ADP + H(+) [RHEA:10272] PMID:20657643
  1-octadecanoyl-2-(9Z,12Z)-octadecadienoyl-sn-glycerol + ATP => 1-octadecanoyl-2-(9Z,12Z-octadecadienoyl)-sn-glycero-3-phosphate + ADP + H(+) [RHEA:40339]
  1-octadecanoyl-2-(5Z,8Z,11Z,14Z-eicosatetraenoyl)-sn-glycerol + ATP => 1-octadecanoyl-2-(5Z,8Z,11Z,14Z-eicosatetraenoyl)-sn-glycero-3-phosphate + ADP + H(+) [RHEA:40323]
  1,2-di-(9Z-octadecenoyl)-sn-glycerol + ATP => 1,2-di-(9Z-octadecenoyl)-sn-glycero-3-phosphate + ADP + H(+) [RHEA:40327]
  1,2-didecanoyl-sn-glycerol + ATP => 1,2-didecanoyl-sn-glycero-3-phosphate + ADP + H(+) [RHEA:43428]
  Regulation: Activated by calcium.
  Location: Postsynaptic cell membrane; Peripheral membrane protein. Cell membrane; Peripheral membrane protein. Cytoplasm
  Evidence for the pathway: curator inference (PMID:20657643)
Member: Diacylglycerol kinase delta, gene Dgkd, UniProt E9PUQ8, EC 2.7.1.107
  a 1,2-diacyl-sn-glycerol + ATP => a 1,2-diacyl-sn-glycero-3-phosphate + ADP + H(+) [RHEA:10272] PMID:17021016
  1,2-di-(9Z-octadecenoyl)-sn-glycerol + ATP => 1,2-di-(9Z-octadecenoyl)-sn-glycero-3-phosphate + ADP + H(+) [RHEA:40327]
  1-octadecanoyl-2-(5Z,8Z,11Z,14Z-eicosatetraenoyl)-sn-glycerol + ATP => 1-octadecanoyl-2-(5Z,8Z,11Z,14Z-eicosatetraenoyl)-sn-glycero-3-phosphate + ADP + H(+) [RHEA:40323]
  Location: Cell membrane; Peripheral membrane protein. Membrane, clathrin-coated pit. Cytoplasm
  Evidence for the pathway: experimental (PMID:17021016)
Member: Diacylglycerol kinase epsilon, gene Dgke, UniProt Q9R1C6, EC 2.7.1.107
  a 1,2-diacyl-sn-glycerol + ATP => a 1,2-diacyl-sn-glycero-3-phosphate + ADP + H(+) [RHEA:10272] PMID:11287665
  1-hexadecanoyl-2-(5Z,8Z,11Z,14Z-eicosatetraenoyl)-sn-glycerol + ATP => 1-hexadecanoyl-2-(5Z,8Z,11Z,14Z-eicosatetraenoyl)-sn-glycero-3-phosphate + ADP + H(+) [RHEA:40335]
  1-octadecanoyl-2-(5Z,8Z,11Z,14Z-eicosatetraenoyl)-sn-glycerol + ATP => 1-octadecanoyl-2-(5Z,8Z,11Z,14Z-eicosatetraenoyl)-sn-glycero-3-phosphate + ADP + H(+) [RHEA:40323]
  1-eicosanoyl-2-(5Z,8Z,11Z,14Z)-eicosatetraenoyl-sn-glycerol + ATP => 1-eicosanoyl-2-(5Z,8Z,11Z,14Z)-eicosatetraenoyl-sn-glycero-3-phosphate + ADP + H(+) [RHEA:40331]
  1,2-di-(5Z,8Z,11Z,14Z)-eicosatetraenoyl-sn-glycerol + ATP => 1,2-di-(5Z,8Z,11Z,14Z)-eicosatetraenoyl-sn-glycero-3-phosphate + ADP + H(+) [RHEA:40351]
  1-octadecanoyl-2-(9Z,12Z)-octadecadienoyl-sn-glycerol + ATP => 1-octadecanoyl-2-(9Z,12Z-octadecadienoyl)-sn-glycero-3-phosphate + ADP + H(+) [RHEA:40339]
  1,2-di-(9Z,12Z-octadecadienoyl)-sn-glycerol + ATP => 1,2-di-(9Z,12Z-octadecadienoyl)-sn-glycero-3-phosphate + ADP + H(+) [RHEA:40355]
  1,2-di-(9Z-octadecenoyl)-sn-glycerol + ATP => 1,2-di-(9Z-octadecenoyl)-sn-glycero-3-phosphate + ADP + H(+) [RHEA:40327]
  Location: Membrane; Single-pass membrane protein. Cytoplasm
  Function: Membrane-bound diacylglycerol kinase that converts diacylglycerol/DAG into phosphatidic acid/phosphatidate/PA and regulates the respective levels of these two bioactive lipids (PubMed:11287665). Thereby, acts as a central switch between the signaling pathways activated by these second messengers with different cellular targets and opposite effects in numerous biological processes (PubMed:11287665). Also plays an important role in the biosynthesis of complex lipids (By similarity). Displays specificity for diacylglycerol substrates with an arachidonoyl acyl chain at the sn-2 position, with the highest activity toward 1-octadecanoyl-2-(5Z,8Z,11Z,14Z-eicosatetraenoyl)-sn-glycerol the main diacylglycerol intermediate within the phosphatidylinositol turnover cycle (PubMed:11287665, PubMed:19744926). Can also phosphorylate diacylglycerol substrates with a linoleoyl acyl chain at the sn-2 position but much less efficiently (By similarity).
  Evidence for the pathway: experimental (PMID:11287665, PMID:19744926)
Member: Diacylglycerol kinase gamma, gene Dgkg, UniProt Q91WG7, EC 2.7.1.107
  a 1,2-diacyl-sn-glycerol + ATP => a 1,2-diacyl-sn-glycero-3-phosphate + ADP + H(+) [RHEA:10272] PMID:32033984
  1,2-didecanoyl-sn-glycerol + ATP => 1,2-didecanoyl-sn-glycero-3-phosphate + ADP + H(+) [RHEA:43428]
  1,2-di-(9Z-octadecenoyl)-sn-glycerol + ATP => 1,2-di-(9Z-octadecenoyl)-sn-glycero-3-phosphate + ADP + H(+) [RHEA:40327]
  1-octadecanoyl-2-(9Z,12Z)-octadecadienoyl-sn-glycerol + ATP => 1-octadecanoyl-2-(9Z,12Z-octadecadienoyl)-sn-glycero-3-phosphate + ADP + H(+) [RHEA:40339]
  1-octadecanoyl-2-(5Z,8Z,11Z,14Z-eicosatetraenoyl)-sn-glycerol + ATP => 1-octadecanoyl-2-(5Z,8Z,11Z,14Z-eicosatetraenoyl)-sn-glycero-3-phosphate + ADP + H(+) [RHEA:40323]
  Regulation: The activity is calcium-dependent (By similarity). Requires phosphatidylserine for maximal activity (By similarity).
  Location: Membrane. Cytoplasm, cytosol. Cytoplasm, cytoskeleton
  Function: Diacylglycerol kinase that converts diacylglycerol/DAG into phosphatidic acid/phosphatidate/PA and regulates the respective levels of these two bioactive lipids (PubMed:32033984). Thereby, acts as a central switch between the signaling pathways activated by these second messengers with different cellular targets and opposite effects in numerous biological processes (PubMed:32033984). Has no apparent specificity with regard to the acyl compositions of diacylglycerol (By similarity). Specifically expressed in the cerebellum where it controls the level of diacylglycerol which in turn regulates the activity of protein kinase C gamma (PubMed:32033984). Through protein kinase C gamma, indirectly regulates the dendritic development of Purkinje cells, cerebellar long term depression and ultimately cerebellar motor coordination (PubMed:32033984).
  Evidence for the pathway: experimental (PMID:32033984)
Member: Diacylglycerol kinase eta, gene Dgkh, UniProt D3YXJ0, EC 2.7.1.107
  a 1,2-diacyl-sn-glycerol + ATP => a 1,2-diacyl-sn-glycero-3-phosphate + ADP + H(+) [RHEA:10272] PMID:27643686
  1,2-di-(9Z-octadecenoyl)-sn-glycerol + ATP => 1,2-di-(9Z-octadecenoyl)-sn-glycero-3-phosphate + ADP + H(+) [RHEA:40327] PMID:27643686
  Location: Cytoplasm. Cell membrane. Cytoplasm, cytoskeleton
  Evidence for the pathway: curator inference (PMID:27643686)
Member: Diacylglycerol kinase iota, gene Dgki, UniProt D3YWQ0, EC 2.7.1.107
  a 1,2-diacyl-sn-glycerol + ATP => a 1,2-diacyl-sn-glycero-3-phosphate + ADP + H(+) [RHEA:10272]
  1,2-di-(9Z-octadecenoyl)-sn-glycerol + ATP => 1,2-di-(9Z-octadecenoyl)-sn-glycero-3-phosphate + ADP + H(+) [RHEA:40327]
  1-octadecanoyl-2-(5Z,8Z,11Z,14Z-eicosatetraenoyl)-sn-glycerol + ATP => 1-octadecanoyl-2-(5Z,8Z,11Z,14Z-eicosatetraenoyl)-sn-glycero-3-phosphate + ADP + H(+) [RHEA:40323]
  1-octadecanoyl-2-(9Z,12Z)-octadecadienoyl-sn-glycerol + ATP => 1-octadecanoyl-2-(9Z,12Z-octadecadienoyl)-sn-glycero-3-phosphate + ADP + H(+) [RHEA:40339]
  Location: Cell projection, axon. Cell projection, dendrite. Presynapse. Postsynapse. Postsynaptic density. Synaptic cell membrane. Cytoplasmic vesicle, secretory vesicle, synaptic vesicle membrane. Cytoplasm, cytosol. Nucleus
  Evidence for the pathway: by similarity
Member: Diacylglycerol kinase theta, gene Dgkq, UniProt Q6P5E8, EC 2.7.1.107, 2.7.1.93
  a 1,2-diacyl-sn-glycerol + ATP => a 1,2-diacyl-sn-glycero-3-phosphate + ADP + H(+) [RHEA:10272] PMID:26748701
  a 1-O-alkyl-sn-glycerol + ATP => a 1-O-alkyl-sn-glycero-3-phosphate + ADP + H(+) [RHEA:16937]
  1-O-alkyl-2-acyl-sn-glycerol + ATP => 1-O-alkyl-2-acyl-sn-glycero-3-phosphate + ADP + H(+) [RHEA:44072]
  1,2-di-(9Z-octadecenoyl)-sn-glycerol + ATP => 1,2-di-(9Z-octadecenoyl)-sn-glycero-3-phosphate + ADP + H(+) [RHEA:40327]
  1-O-hexadecyl-sn-glycerol + ATP => 1-O-hexadecyl-sn-glycero-3-phosphate + ADP + H(+) [RHEA:41672]
  1-O-hexadecyl-2-acetyl-sn-glycerol + ATP => 1-O-hexadecyl-2-acetyl-sn-glycero-3-phosphate + ADP + H(+) [RHEA:41676]
  1-octadecanoyl-2-(5Z,8Z,11Z,14Z-eicosatetraenoyl)-sn-glycerol + ATP => 1-octadecanoyl-2-(5Z,8Z,11Z,14Z-eicosatetraenoyl)-sn-glycero-3-phosphate + ADP + H(+) [RHEA:40323]
  Regulation: Activated by phosphatidylserine.
  Location: Cytoplasm. Cytoplasm, cytosol. Cell membrane. Synapse. Cytoplasm, cytoskeleton. Nucleus. Nucleus speckle. Nucleus matrix
  Function: Diacylglycerol kinase that converts diacylglycerol/DAG into phosphatidic acid/phosphatidate/PA and regulates the respective levels of these two bioactive lipids (PubMed:26748701). Thereby, acts as a central switch between the signaling pathways activated by these second messengers with different cellular targets and opposite effects in numerous biological processes (PubMed:26748701). Within the adrenocorticotropic hormone signaling pathway, produces phosphatidic acid which in turn activates NR5A1 and subsequent steroidogenic gene transcription (By similarity). Also functions downstream of the nerve growth factor signaling pathway being specifically activated in the nucleus by the growth factor (By similarity). Through its diacylglycerol activity also regulates synaptic vesicle endocytosis (PubMed:26748701).
  Evidence for the pathway: experimental (PMID:26748701)
Member: Diacylglycerol kinase zeta, gene Dgkz, UniProt Q80UP3, EC 2.7.1.107, 2.7.1.93
  a 1,2-diacyl-sn-glycerol + ATP => a 1,2-diacyl-sn-glycero-3-phosphate + ADP + H(+) [RHEA:10272] PMID:12883552
  a 1-O-alkyl-sn-glycerol + ATP => a 1-O-alkyl-sn-glycero-3-phosphate + ADP + H(+) [RHEA:16937]
  1-O-alkyl-2-acyl-sn-glycerol + ATP => 1-O-alkyl-2-acyl-sn-glycero-3-phosphate + ADP + H(+) [RHEA:44072]
  1,2-didecanoyl-sn-glycerol + ATP => 1,2-didecanoyl-sn-glycero-3-phosphate + ADP + H(+) [RHEA:43428]
  1,2-ditetradecanoyl-sn-glycerol + ATP => 1,2-ditetradecanoyl-sn-glycero-3-phosphate + ADP + H(+) [RHEA:43444]
  1-hexadecanoyl-2-(9Z-octadecenoyl)-sn-glycerol + ATP => 1-hexadecanoyl-2-(9Z-octadecenoyl)-sn-glycero-3-phosphate + ADP + H(+) [RHEA:43416]
  1-hexadecanoyl-2-(5Z,8Z,11Z,14Z-eicosatetraenoyl)-sn-glycerol + ATP => 1-hexadecanoyl-2-(5Z,8Z,11Z,14Z-eicosatetraenoyl)-sn-glycero-3-phosphate + ADP + H(+) [RHEA:40335]
  1-octadecanoyl-2-(9Z-octadecenoyl)-sn-glycerol + ATP => 1-octadecanoyl-2-(9Z-octadecenoyl)-sn-glycero-3-phosphate + ADP + H(+) [RHEA:43424]
  1-octadecanoyl-2-(5Z,8Z,11Z,14Z-eicosatetraenoyl)-sn-glycerol + ATP => 1-octadecanoyl-2-(5Z,8Z,11Z,14Z-eicosatetraenoyl)-sn-glycero-3-phosphate + ADP + H(+) [RHEA:40323]
  1-octadecanoyl-2-(4Z,7Z,10Z,13Z,16Z,19Z-docosahexaenoyl)-sn-glycerol + ATP => 1-octadecanoyl-2-(4Z,7Z,10Z,13Z,16Z,19Z-docosahexaenoyl)-sn-glycero-3-phosphate + ADP + H(+) [RHEA:40359]
  1,2-di-(9Z-octadecenoyl)-sn-glycerol + ATP => 1,2-di-(9Z-octadecenoyl)-sn-glycero-3-phosphate + ADP + H(+) [RHEA:40327]
  1-(9Z-octadecenoyl)-2-hexadecanoyl-sn-glycerol + ATP => 1-(9Z)-octadecenoyl-2-hexadecanoyl-sn-glycero-3-phosphate + ADP + H(+) [RHEA:43420]
  1-eicosanoyl-2-(5Z,8Z,11Z,14Z)-eicosatetraenoyl-sn-glycerol + ATP => 1-eicosanoyl-2-(5Z,8Z,11Z,14Z)-eicosatetraenoyl-sn-glycero-3-phosphate + ADP + H(+) [RHEA:40331]
  1,2-di-(5Z,8Z,11Z,14Z)-eicosatetraenoyl-sn-glycerol + ATP => 1,2-di-(5Z,8Z,11Z,14Z)-eicosatetraenoyl-sn-glycero-3-phosphate + ADP + H(+) [RHEA:40351]
  1-O-hexadecyl-2-acetyl-sn-glycerol + ATP => 1-O-hexadecyl-2-acetyl-sn-glycero-3-phosphate + ADP + H(+) [RHEA:41676]
  1-O-hexadecyl-2-(5Z,8Z,11Z,14Z-eicosatetraenoyl)-sn-glycerol + ATP => 1-O-hexadecyl-2-(5Z,8Z,11Z,14Z-eicosatetraenoyl)-sn-glycero-3-phosphate + ADP + H(+) [RHEA:40403]
  1-O-hexadecyl-2-(9Z-octadecenoyl)-sn-glycerol + ATP => 1-O-hexadecyl-2-(9Z-octadecenoyl)-sn-glycero-3-phosphate + ADP + H(+) [RHEA:40407]
  1-O-hexadecyl-sn-glycerol + ATP => 1-O-hexadecyl-sn-glycero-3-phosphate + ADP + H(+) [RHEA:41672]
  Location: Nucleus. Cytoplasm, cytosol. Cell membrane. Cell projection, lamellipodium
  Function: Diacylglycerol kinase that converts diacylglycerol/DAG into phosphatidic acid/phosphatidate/PA and regulates the respective levels of these two bioactive lipids (PubMed:12883552). Thereby, acts as a central switch between the signaling pathways activated by these second messengers with different cellular targets and opposite effects in numerous biological processes (PubMed:12883552). Also plays an important role in the biosynthesis of complex lipids (Probable). Does not exhibit an acyl chain-dependent substrate specificity among diacylglycerol species. Can also phosphorylate 1-alkyl-2-acylglycerol in vitro but less efficiently and with a preference for alkylacylglycerols containing an arachidonoyl group (By similarity). The biological processes it is involved in include T cell activation since it negatively regulates T-cell receptor signaling which is in part mediated by diacylglycerol (PubMed:12883552). By generating phosphatidic acid, stimulates PIP5KIA activity which regulates actin polymerization (By similarity). Through the same mechanism could also positively regulate insulin-induced translocation of SLC2A4 to the cell membrane (PubMed:27739494). Regulates RASGRP1 activity (By similarity).
  Evidence for the pathway: curator inference (PMID:12883552)
